RHEA:84527: an alpha-L-Fuc-(1->2)-beta-D-Gal-(1->3)-alpha-D-GalNAc derivative + UDP-alpha-D-galactose = an alpha-D-Gal-(1->3)-[alpha-L-Fuc-(1->2)]-beta-D-Gal-(1->3)-alpha-D-GalNAc derivative + UDP + H(+)

Left side:
- an alpha-L-Fuc-(1->2)-beta-D-Gal-(1->3)-alpha-D-GalNAc derivative [α-L-Fuc-(1→2)-β-D-Gal-(1→3)-α-D-GalNAc]: CHEBI:233962; formula C20H34NO15R, charge 0; SMILES *O[C@H]1O[C@H](CO)[C@H](O)[C@H](O[C@@H]2O[C@H](CO)[C@H](O)[C@H](O)[C@H]2O[C@@H]2O[C@@H](C)[C@@H](O)[C@@H](O)[C@@H]2O)[C@H]1NC(C)=O
- UDP-alpha-D-galactose [UDP-α-D-galactose(2−)]: CHEBI:66914; formula C15H22N2O17P2, charge -2; SMILES O=c1ccn([C@@H]2O[C@H](COP(=O)([O-])OP(=O)([O-])O[C@H]3O[C@H](CO)[C@H](O)[C@H](O)[C@H]3O)[C@@H](O)[C@H]2O)c(=O)[nH]1
Right side:
- an alpha-D-Gal-(1->3)-[alpha-L-Fuc-(1->2)]-beta-D-Gal-(1->3)-alpha-D-GalNAc derivative [α-D-Gal-(1→3)-[α-L-Fuc-(1→2)]-β-D-Gal-(1→3)-α-D-GalNAc]: CHEBI:233963; formula C26H44NO20R, charge 0; SMILES *O[C@H]1O[C@H](CO)[C@H](O)[C@H](O[C@@H]2O[C@H](CO)[C@H](O)[C@H](O[C@H]3O[C@H](CO)[C@H](O)[C@H](O)[C@H]3O)[C@H]2O[C@@H]2O[C@@H](C)[C@@H](O)[C@@H](O)[C@@H]2O)[C@H]1NC(C)=O
- UDP [UDP(3−)]: CHEBI:58223; formula C9H11N2O12P2, charge -3; SMILES O=c1ccn([C@@H]2O[C@H](COP(=O)([O-])OP(=O)([O-])[O-])[C@@H](O)[C@H]2O)c(=O)[nH]1
- H(+) [hydron]: CHEBI:15378; formula H, charge 1; SMILES [H+]
Reaction SMILES (left to right): *O[C@H]1O[C@H](CO)[C@H](O)[C@H](O[C@@H]2O[C@H](CO)[C@H](O)[C@H](O)[C@H]2O[C@@H]2O[C@@H](C)[C@@H](O)[C@@H](O)[C@@H]2O)[C@H]1NC(C)=O.O=C1C=CN([C@@H]2O[C@H](COP(=O)([O-])OP(=O)([O-])O[C@H]3O[C@H](CO)[C@H](O)[C@H](O)[C@H]3O)[C@@H](O)[C@H]2O)C(=O)N1>>*O[C@H]1O[C@H](CO)[C@H](O)[C@H](O[C@@H]2O[C@H](CO)[C@H](O)[C@H](O[C@H]3O[C@H](CO)[C@H](O)[C@H](O)[C@H]3O)[C@H]2O[C@@H]2O[C@@H](C)[C@@H](O)[C@@H](O)[C@@H]2O)[C@H]1NC(C)=O.O=C1C=CN([C@@H]2O[C@H](COP(=O)([O-])OP(=O)([O-])[O-])[C@@H](O)[C@H]2O)C(=O)N1.[H+]
Status: approved, chemically balanced.
Gene Ontology function: GO:0004381 fucosylgalactoside 3-alpha-galactosyltransferase activity
Comment: Citation (not indexed by PubMed): DOI: 10.1021/acscatal.6b02755 J Ye, X Liu, P Peng, W Yi, X Chen, F Wang, H Cao (2016) Diversity-oriented enzymatic modular assembly of ABO histo-blood group antigens. ACS Catalysis, 6, 12, 8140-8144
Specific form of: an alpha-L-fucosyl-(1->2)-beta-D-galactosyl derivative + UDP-alpha-D-galactose = an alpha-D-galactosyl-(1->3)-[alpha-L-fucosyl-(1->2)]-beta-D-galactosyl derivative + UDP + H(+) (RHEA:14349)

Enzymes curated in Swiss-Prot (1 proteins, 1 organisms):
- Homo sapiens (Human): ABO, Histo-blood group ABO system transferase (P16442; physiological direction left-to-right; experimental)

Literature: PMID:15713070
